Pathway figure: Open Reading Frame 3 of Genotype 1 Hepatitis E Virus Inhibits Nuclear FactorKappa B Signaling Induced by Tumor Necrosis FactorA in Human A549 Lung Epithelial Cells
Paper: Open Reading Frame 3 of Genotype 1 Hepatitis E Virus Inhibits Nuclear Factor-κappa B Signaling Induced by Tumor Necrosis Factor-α in Human A549 Lung Epithelial Cells. Jian Xu, et al. PLoS One. 2014;9(6):e100787. PMC4069097, Figure 6
Text mining of the figure suggests these Homo sapiens genes: KRR1, HSPA5, CHUK, ATF6, TNFAIP3, MBTPS2, TNFRSF1A, ASZ1, NFKBIA, TNF, IKBKG

Caption: The pORF3 activates transiently NF-κB and up-regulates A20 via the ATF6 pathway in the early phase, and causes degradation or inactivation of RIP1 in the late phase, leading to the blockade of the TNF-α-induced NF-κB signaling.
